Reaction: 24 UDP + Isotetradecanoyllipoteichoic acid (n=24), linked, N-acetyl-D-glucosamine = 24 UDP-N-acetyl-alpha-D-glucosamine + Isotetradecanoyllipoteichoic acid (n=24), linked, unsubstituted
Not balanced or not checked.

The same reaction in each source database:
- ModelSEED: 24 UDP-N-acetylglucosamine + Isotetradecanoyllipoteichoic acid (n=24), linked, unsubstituted = 24 UDP + Isotetradecanoyllipoteichoic acid (n=24), linked, N-acetyl-D-glucosamine

Names: isotetradecanoyl-lipoteichoic acid synthesis (n=24), linked, N-acetylglucosamine substituted
EC numbers: 2.7.8.-
Source identifiers: ModelSEED rxn10312
MetaNetX MNXR136308
